Organism: Mycobacterium tuberculosis H37Rv
Source: CoryneRegNet 7

Repressed targets (1):
- Rv0885, hypothetical protein: site ACTCCCAGTCGATAT, experimental (Minch et al. 2015), PMID 25581030

Regulon: Rv3050c regulon
Regulator gene: AsnC family transcriptional regulator
